Left side:
- (E)-non-2-enal: CHEBI:142592; formula C9H16O, charge 0; SMILES CCCCCC/C=C/C=O
- NAD(+) [NAD(1−)]: CHEBI:57540; formula C21H26N7O14P2, charge -1; SMILES NC(=O)c1ccc[n+]([C@@H]2O[C@H](COP(=O)([O-])OP(=O)([O-])OC[C@H]3O[C@@H](n4cnc5c(N)ncnc54)[C@H](O)[C@@H]3O)[C@@H](O)[C@H]2O)c1
- H2O [water]: CHEBI:15377; formula H2O, charge 0; SMILES O
Right side:
- (E)-non-2-enoate: CHEBI:143908; formula C9H15O2, charge -1; SMILES CCCCCC/C=C/C(=O)[O-]
- NADH [NADH(2−)]: CHEBI:57945; formula C21H27N7O14P2, charge -2; SMILES NC(=O)C1=CN([C@@H]2O[C@H](COP(=O)([O-])OP(=O)([O-])OC[C@H]3O[C@@H](n4cnc5c(N)ncnc54)[C@H](O)[C@@H]3O)[C@@H](O)[C@H]2O)C=CC1
- 2 x H(+) [hydron]: CHEBI:15378; formula H, charge 1; SMILES [H+]
Reaction SMILES (left to right): [H]C(=O)/C=C/CCCCCC.NC(=O)C1=CC=C[N+]([C@@H]2O[C@H](COP(=O)([O-])OP(=O)([O-])OC[C@H]3O[C@@H](N4C=NC5=C4N=CN=C5N)[C@H](O)[C@@H]3O)[C@@H](O)[C@H]2O)=C1.[H]O[H]>>CCCCCC/C=C/C(=O)[O-].NC(=O)C1=CN([C@@H]2O[C@H](COP(=O)([O-])OP(=O)([O-])OC[C@H]3O[C@@H](N4C=NC5=C4N=CN=C5N)[C@H](O)[C@@H]3O)[C@@H](O)[C@H]2O)C=CC1.[H+].[H+]
Status: approved, chemically balanced.

Enzymes curated in Swiss-Prot (24 proteins, 12 organisms):
- Homo sapiens (Human): ALDH1A1, Aldehyde dehydrogenase 1A1 (P00352; physiological direction left-to-right; experimental; PMID:36966166); ALDH3A1, Aldehyde dehydrogenase 3A1 (P30838; physiological direction left-to-right; experimental; PMID:36966166); ALDH3B1, Aldehyde dehydrogenase family 3 member B1 (P43353; physiological direction left-to-right; experimental; PMID:17382292); ALDH7A1, Alpha-aminoadipic semialdehyde dehydrogenase (P49419; physiological direction left-to-right; experimental; PMID:20207735)
- Bos taurus (Bovine): ALDH3A1, Aldehyde dehydrogenase 3A1 (P30907; physiological direction left-to-right; by similarity); ALDH1A1, Aldehyde dehydrogenase 1A1 (P48644; physiological direction left-to-right; by similarity); ALDH3B1, Aldehyde dehydrogenase family 3 member B1 (Q1JPA0; physiological direction left-to-right; by similarity); ALDH7A1, Alpha-aminoadipic semialdehyde dehydrogenase (Q2KJC9; physiological direction left-to-right; by similarity)
- Canis lupus familiaris (Dog) (Canis familiaris): ALDH3A1, Aldehyde dehydrogenase 3A1 (A3RF36; physiological direction left-to-right; by similarity)
- Danio rerio (Zebrafish) (Brachydanio rerio): aldh7a1, Alpha-aminoadipic semialdehyde dehydrogenase (A0A8M1PLI9; physiological direction left-to-right; by similarity)
- Equus caballus (Horse): ALDH1A1, Aldehyde dehydrogenase 1A1 (P15437; physiological direction left-to-right; by similarity)
- Gallus gallus (Chicken): ALDH1A1, Aldehyde dehydrogenase 1A1 (P27463; physiological direction left-to-right; by similarity)
- Macaca fascicularis (Crab-eating macaque) (Cynomolgus monkey): ALDH1A1, Aldehyde dehydrogenase 1A1 (Q8HYE4; physiological direction left-to-right; by similarity)
- Mesocricetus auratus (Golden hamster): ALDH1A1, Aldehyde dehydrogenase 1A1 (P86886; physiological direction left-to-right; by similarity)
- Mus musculus (Mouse): Aldh1a1, Aldehyde dehydrogenase 1A1 (P24549; physiological direction left-to-right; by similarity); Aldh3a1, Aldehyde dehydrogenase 3A1 (P47739; physiological direction left-to-right; by similarity); Aldh3b1, Aldehyde dehydrogenase family 3 member B1 (Q80VQ0; physiological direction left-to-right; by similarity); Aldh7a1, Alpha-aminoadipic semialdehyde dehydrogenase (Q9DBF1; physiological direction left-to-right; by similarity)
- Oryctolagus cuniculus (Rabbit): ALDH1A1, Aldehyde dehydrogenase 1A1 (Q8MI17; physiological direction left-to-right; by similarity)
- Ovis aries (Sheep): ALDH1A1, Aldehyde dehydrogenase 1A1 (P51977; physiological direction left-to-right; by similarity)
- Rattus norvegicus (Rat): Aldh3a1, Aldehyde dehydrogenase 3A1 (P11883; physiological direction left-to-right; by similarity); Aldh1a1, Aldehyde dehydrogenase 1A1 (P51647; physiological direction left-to-right; by similarity); Aldh3b1, Aldehyde dehydrogenase family 3 member B1 (Q5XI42; physiological direction left-to-right; by similarity); Aldh7a1, Alpha-aminoadipic semialdehyde dehydrogenase (Q64057; physiological direction left-to-right; by similarity)

Literature: PMID:17382292, PMID:20207735

These participants make up RHEA:69767: (E)-non-2-enal + NAD(+) + H2O = (E)-non-2-enoate + NADH + 2 H(+)
Gene Ontology function: GO:0052814 medium-chain fatty aldehyde dehydrogenase (NAD+) activity
Specific form of: a medium-chain fatty aldehyde + NAD(+) + H2O = a medium-chain fatty acid + NADH + 2 H(+) (RHEA:69763)
